# Azithromycin
KEGG compound C06838

Properties
- Formula: C38H72N2O12
- Exact mass: 748.5085
- Mol weight: 748.98

Classification
- Lipids > PK  Polyketides > PK04 Macrolides and lactone polyketides

Comment
- Same as: D07486

Cross-references
- CAS: 83905-01-5
- PubChem: 9056
- ChEBI: 176304 2955
- LIPIDMAPS: LMPK04000013
- PDB-CCD: ZIT[PDBj]
- NIKKAJI: J134.080H
